Left side:
- (18R)-hydroxy-(5Z,8Z,11Z,14Z,16E)-eicosapentaenoate [18(R)-HEPE(1−)]: CHEBI:90818; formula C20H29O3, charge -1; SMILES CC[C@@H](O)/C=C/C=C\C/C=C\C/C=C\C/C=C\CCCC(=O)[O-]
- O2 [dioxygen]: CHEBI:15379; formula O2, charge 0; SMILES O=O
Right side:
- (5S)-hydroperoxy-(18R)-hydroxy-(6E,8Z,11Z,14Z,16E)-eicosapentaenoate [5(S)-hydroperoxy-18(R)-hydroxy-(6E,8Z,11Z,14Z,16E)-icosapentaenoate]: CHEBI:132218; formula C20H29O5, charge -1; SMILES CC[C@@H](O)/C=C/C=C\C/C=C\C/C=C\C=C\[C@H](CCCC(=O)[O-])OO
Reaction SMILES (left to right): CC[C@@H](O)/C=C/C=C\C/C=C\C/C=C\C/C=C\CCCC(=O)[O-].O=O>>CC[C@@H](O)/C=C/C=C\C/C=C\C/C=C\C=C\[C@H](CCCC(=O)[O-])OO
Status: approved, chemically balanced.

Enzymes curated in Swiss-Prot (4 proteins, 4 organisms):
- Homo sapiens (Human): ALOX5, Polyunsaturated fatty acid 5-lipoxygenase (P09917; physiological direction left-to-right; experimental; PMID:21206090)
- Mesocricetus auratus (Golden hamster): ALOX5, Polyunsaturated fatty acid 5-lipoxygenase (P51399; physiological direction left-to-right; by similarity)
- Mus musculus (Mouse): Alox5, Polyunsaturated fatty acid 5-lipoxygenase (P48999; physiological direction left-to-right; by similarity)
- Rattus norvegicus (Rat): Alox5, Polyunsaturated fatty acid 5-lipoxygenase (P12527; physiological direction left-to-right; by similarity)

Literature: PMID:21206090

These participants make up RHEA:51968: (18R)-hydroxy-(5Z,8Z,11Z,14Z,16E)-eicosapentaenoate + O2 = (5S)-hydroperoxy-(18R)-hydroxy-(6E,8Z,11Z,14Z,16E)-eicosapentaenoate
Cross-references: Reactome R-HSA-9018863.3
